nr3c1, nuclear receptor subfamily 3, group C, member 1 (glucocorticoid receptor) (Danio rerio)

Lipid-related gene in the LIPID MAPS Proteome Database (LMP011995). Gene ID 553740. UniProt Q1XHK0.

Synonyms: gr; zgc:113038
Similarity: Belongs to the nuclear hormone receptor family.
Similarity: Contains nuclear receptor DNA-binding domain.
GO function: glucocorticoid receptor activity (IDA); sequence-specific DNA binding (IEA); sequence-specific DNA binding transcription factor activity (IEA); steroid binding (IEA); zinc ion binding (IEA)
GO process: calcium ion import (IMP); light adaption (IMP); positive regulation of transcription, DNA-templated (IDA); regulation of transcription, DNA-templated (IDA); response to cortisol (IDA); response to dexamethasone (IDA); response to glucocorticoid (IMP); transcription, DNA-templated (IEA)
GO component: cytoplasm (IDA); nucleus (IDA)
Domains: Glucocorticoid receptor; Nuclear hormone receptor, ligand-binding; Nuclear hormone receptor, ligand-binding, core; Steroid hormone receptor; Zinc finger, NHR/GATA-type; Zinc finger, nuclear hormone receptor-type